Protein: OCLN (occludin)
Species: Gallus gallus
Database: PhosphoSitePlus regulatory sites
Protein type: Cell adhesion; Membrane protein, integral; Membrane protein, multi-pass; Motility/polarity/chemotaxis
UniProt: Q91049

Modified sites with a known effect (2):
- Y379 phosphorylation: PELDESQyETDYTTA | function: molecular association, regulation; intracellular localization | protein binding: ZO1 (induced) | PMID 19017651
- Y383 phosphorylation: ESQYETDyTTAVESS | function: molecular association, regulation; intracellular localization | protein binding: ZO1 (induced) | PMID 19017651
